The current understanding of PELP1 signaling pathway
PELP1: A novel therapeutic target for hormonal cancers. Dimple Chakravarty, et al. IUBMB Life. ;62(3):162-169. PMC2997573, F1

Schematic representation of the current understanding of PELP1 signaling pathway. PELP1 appears to function as a scaffolding protein that facilitates formation of various signaling complexes and its expression is deregulated in hormonal cancers. PELP1 regulates multiple signaling pathways including ER-genomic signaling by facilitating epigenetic changes, ER-nongenomic signaling by activating Src-MAPK pathway, local estrogen synthesis via ERRα - aromatase signaling and cell cycle progression via pRb/E2F pathway. PELP1 deregulation in hormonal tumors is likely to contribute to the development of tumorigenesis, metastasis and hormonal independence by activating multiple signaling pathways and by facilitating ER signaling cross talk. Insert in the middle shows PELP1 expression in advanced breast tumors as analyzed by IHC.

Automatic matches of the figure's words to Homo sapiens gene names (unchecked): EGF, EGFR, SRC, PELP1, PRD, SF1
Automatic matches of the figure's words to Mus musculus gene names (unchecked): Egf, Egfr, Src, Pelp1, dp, Sf1
